Decrease, Prevent chitin degradation by chitinases
Key event 2061, AOP-Wiki

Level of organisation: Tissue
Upstream events: Decrease, knickkopf gene
Downstream events: Weak, Procuticle protection

Part of:
- Knickkopf leading to mortality (AOP 467, as key event)